Pathway: protoporphyrin-IX biosynthesis
Organism: Mycobacteroides abscessus (strain ATCC 19977 / DSM 44196 / CCUG 20993 / CIP 104536 / JCM 13569 / NCTC 13031 / TMC 1543 / L948) (Mycobacterium abscessus)

Class: Porphyrin-containing compound metabolism

Sub-pathway: 5-aminolevulinate from L-glutamyl-tRNA(Glu)
Step 1 of 2: Glutamyl-tRNA reductase, gene hemA (MAB_3993c), UniProt B1MHI6, EC 1.2.1.70
  (S)-4-amino-5-oxopentanoate + tRNA(Glu) + NADP(+) = L-glutamyl-tRNA(Glu) + NADPH + H(+) [RHEA:12344]
  Evidence for the pathway: by sequence model
Step 2 of 2: Glutamate-1-semialdehyde 2,1-aminomutase, gene hemL (MAB_3978c), UniProt B1MHH1, EC 5.4.3.8
  (S)-4-amino-5-oxopentanoate = 5-aminolevulinate [RHEA:14265]
  Cofactors: pyridoxal 5'-phosphate
  Location: Cytoplasm
  Evidence for the pathway: by sequence model

Sub-pathway: coproporphyrinogen-III from 5-aminolevulinate
Step 2 of 4: Porphobilinogen deaminase, gene hemC (MAB_3992c), UniProt B1MHI5, EC 2.5.1.61
  4 porphobilinogen + H2O = hydroxymethylbilane + 4 NH4(+) [RHEA:13185]
  Cofactors: dipyrromethane
  Evidence for the pathway: by sequence model
